MNXR206371: reaction in the MetaNetX namespace

Reaction: 1D-myo-inositol 1,4-bisphosphate (MNXM1103941) + diglyceride (MNXM1560580) = 1-phosphatidyl-1D-myo-inositol 4-phosphate(3-) (MNXM1564052) + H2O (WATER)
Not balanced or not checked.
Compounds:
- 1D-myo-inositol 1,4-bisphosphate (MNXM1103941; chebi:58282), C6H10O12P2, charge -4, SMILES O=P([O-])([O-])O[C@H]1[C@H](O)[C@@H](O)[C@H](OP(=O)([O-])[O-])[C@@H](O)[C@H]1O
- diglyceride (MNXM1560580; vmhM:dag_hs), C47H68O5, charge 0, SMILES CCC=CCC=CCC=CCC=CCC=CCC=CCCC(=O)OCC(CO)OC(=O)CCC=CCC=CCC=CCC=CCC=CCC=CCC
- 1-phosphatidyl-1D-myo-inositol 4-phosphate(3-) (MNXM1564052; vmhM:pail4p_hs), C11H15O16P2*2, charge -3, SMILES [*]C(=O)OC[C@H](COP(=O)([O-])O[C@H]1[C@H](O)[C@@H](O)[C@H](OP(=O)([O-])[O-])[C@@H](O)[C@H]1O)OC([*])=O
- H2O (WATER; mnx:WATER), H2O, charge 0, SMILES [H]O[H]

The same reaction in each source database:
- VMH PI4PLC: Water + 1-phosphatidyl-1D-myo-inositol 4-phosphate(3-) => h + diglyceride + (1R,2R,3R,4R,5R,6S)-2,3,5,6-tetrahydroxy-4-(phosphonatooxy)cyclohexyl phosphate
- VMH PI4PLCn: Water + 1-phosphatidyl-1D-myo-inositol 4-phosphate(3-) => h + diglyceride + (1R,2R,3R,4R,5R,6S)-2,3,5,6-tetrahydroxy-4-(phosphonatooxy)cyclohexyl phosphate
